Target: sphingosine kinase 1
Class: enzyme
Family: Sphingosine kinase
Genes: human SPHK1; mouse Sphk1; rat Sphk1

Ligands:
1. MP-A08 (inhibitor, inhibition; pIC50 4.6; human; PMID 25788259)
2. PF-543 (inhibitor, inhibition, selective; pKi 8.4; human; PMID 22397330)
3. PF-543 (inhibitor, inhibition, selective; pIC50 8.6; human; PMID 28231433)
4. PF-543 (inhibitor, inhibition, selective; pIC50 8.7; human; PMID 22397330)
5. SK1-I (inhibitor, inhibition; human; PMID 18511810)
6. SKI II (inhibitor, inhibition; pKi 4.8; human; PMID 20061445)
7. SKI II (inhibitor, inhibition, family selective; pIC50 6.3; human; PMID 14522923)
8. SLC4101431 (inhibitor, inhibition; pKi 5.1; human; PMID 28406646)
9. SLM6071469 (inhibitor, inhibition; pKi 5.2; human; PMID 31895563)
10. compound 27d [PMID: 28231433] (inhibitor, inhibition; pIC50 5.0; human; PMID 28231433)
11. compound 28 [PMID: 35439002] (inhibitor, inhibition, selective; pIC50 7.7; human; PMID 35439002)
12. compound 49 [PMID: 30889352] (inhibitor, inhibition; pIC50 7.8; human; PMID 30889352)
13. compound 55 [PMID: 30889352] (inhibitor, inhibition; pIC50 5.4; human; PMID 30889352)
14. compound 59 [PMID: 30889352] (inhibitor, inhibition; pIC50 6.1; human; PMID 30889352)
15. compound 60 [PMID: 30889352] (inhibitor, inhibition; pIC50 5.6; human; PMID 30889352)